Demethylmenaquinols (cpd26937) in ModelSEED biochemistry

formula C15H15O2R, charge 0; SMILES *C/C(C)=C/Cc1cc(O)c2ccccc2c1O

Synonyms: DMKH2

MetaCyc Demethylmenaquinols

Formed in:
- 1-4-Dihydroxy-2-naphthoate + TRANS-POLYISOPRENYL-PP <=> CO2 + PPi + Demethylmenaquinols (rxn21342, EC 2.5.1.74)
- H+ + a 6-carboxy-2-demethylmenaquinol <=> CO2 + Demethylmenaquinols (rxn60022)
Consumed in:
- S-Adenosyl-L-methionine + Demethylmenaquinols <=> S-Adenosyl-homocysteine + H+ + Menaquinols (rxn44172)